a cytidine in RNA (cpd42939) in ModelSEED biochemistry

MetaCyc RNA-Cytidines

Consumed in:
- S-Adenosyl-L-methionine + a cytidine in RNA <=> S-Adenosyl-homocysteine + H+ + an N(3)-methylcytidine in RNA (rxn54955)
- S-Adenosyl-L-methionine + a cytidine in RNA <=> S-Adenosyl-homocysteine + H+ + a 5-methylcytidine in RNA (rxn55059)